Possible Homo sapiens genes, matched automatically to the figure's text: PTGES3, CBR1, PTGES, HPGDS

Caption: Schematic overview of transcriptomics, proteomics and metabolomics changes in the prostaglandin biosynthetic pathway at 0.5, 1, 2, 4, 8, 12, and 24 h after macrophage stimulation with KLA. Transcriptomics (T), proteomics (P), and metabolomics (circles) data are represented as individual heat maps for each transcript, protein, and metabolite, in which colors represent either increased (yellow) or decreased (blue) abundance, with the intensity reflecting the corresponding log2(fold change). All of the time points were compared with an untreated control sample (without KLA). Only transcriptomic data were obtained for microsomal prostaglandin E synthase 1 PTGES.
Paper: Targeted Proteomics of the Eicosanoid Biosynthetic Pathway Completes an Integrated Genomics-Proteomics-Metabolomics Picture of Cellular Metabolism. Eduard Sabidó, et al. Mol Cell Proteomics. 2012 Jul;11(7):M111.014746. PMC3394947, Fig. 5
Pathway figure: Schematic overview of transcriptomics, proteomics and metabolomics changes in the prostaglandin biosynthetic pathway at 0.5, 1, 2, 4, 8, 12, and 24 h after macrophage stimulation with KLA
